A KEGG ortholog group

Functional classification:
- KEGG Orthology (KO) > Not Included in Pathway or Brite > Unclassified: metabolism > Enzymes with EC numbers
- Enzymes > 3. Hydrolases > 3.6  Acting on acid anhydrides > 3.6.1  In phosphorus-containing anhydrides > 3.6.1.45  this ortholog

Name of this ortholog: UDP-sugar diphosphatase
KEGG ortholog K26954
Symbol: NUDT22
EC: 3.6.1.45

Genes in model organisms:
- Homo sapiens (human): NUDT22
- Mus musculus (house mouse): Nudt22
- Rattus norvegicus (rat): Nudt22
- Danio rerio (zebrafish): nudt22

Cross-references:
- GO: 0008768

References:
- Carter M et al. Human NUDT22 Is a UDP-Glucose/Galactose Hydrolase Exhibiting a Unique Structural Fold. Structure 26:295-303.e6 (2018) PMID:29413322
